RHEA:37047: L-histidine(out) + H(+)(out) = L-histidine(in) + H(+)(in)

Left side:
- L-histidine [L-histidine zwitterion] (outside): CHEBI:57595; formula C6H9N3O2, charge 0; SMILES [NH3+][C@@H](Cc1c[nH]cn1)C(=O)[O-]
- H(+) [hydron] (outside): CHEBI:15378; formula H, charge 1; SMILES [H+]
Right side:
- L-histidine [L-histidine zwitterion] (inside): CHEBI:57595; formula C6H9N3O2, charge 0; SMILES [NH3+][C@@H](Cc1c[nH]cn1)C(=O)[O-]
- H(+) [hydron] (inside): CHEBI:15378; formula H, charge 1; SMILES [H+]
Reaction SMILES (left to right): [NH3+][C@@H](CC1=CNC=N1)C(=O)[O-].[H+]>>[NH3+][C@@H](CC1=CNC=N1)C(=O)[O-].[H+]
Status: approved, transport across a membrane, chemically balanced.
Gene Ontology function: GO:0015333 peptide:proton symporter activity
Cross-references: MetaCyc RXN-14653
Specific form of: L-histidine(out) + n H(+)(out) = L-histidine(in) + n H(+)(in) (RHEA:76379)

Enzymes curated in Swiss-Prot (8 proteins, 1 organisms):
- Arabidopsis thaliana (Mouse-ear cress): AAP2, Amino acid permease 2 (Q38967; physiological direction left-to-right; experimental; PMID:8281191); AAP3, Amino acid permease 3 (Q39134; physiological direction left-to-right; experimental; PMID:7608199); AAP1, Amino acid permease 1 (Q42400; physiological direction left-to-right; experimental; PMID:8281191); AAP5, Amino acid permease 5 (Q8GUM3; physiological direction left-to-right; experimental; PMID:7608199, PMID:9148914); CAT4, Cationic amino acid transporter 4, vacuolar (Q8W4K3; physiological direction left-to-right; curator inference; PMID:27872244); LHT1, Lysine histidine transporter 1 (Q9FKS8; physiological direction left-to-right; experimental; PMID:16816136, PMID:9390441); AAP4, Amino acid permease 4 (Q9FN04; physiological direction left-to-right; experimental; PMID:7608199); CAT6, Cationic amino acid transporter 6 (Q9LZ20; physiological direction left-to-right; curator inference; PMID:17052324)

Literature: PMID:10931886, PMID:17884825, PMID:8567681, PMID:9148914, PMID:12148530
